MNXR120144: echinocandin synthetase

Reaction: a lineolate-L-ornithine-L-threonine-trans-hydroxy-L-proline-3-hydroxy-L-homotyrosine-L-threonine-4-methyl-3-hydroxy-prolyl-[acp] = echinocandin D + H(+) + a soluble [acyl-carrier protein]
Mass and charge balanced.
Compounds:
- a lineolate-L-ornithine-L-threonine-trans-hydroxy-L-proline-3-hydroxy-L-homotyrosine-L-threonine-4-methyl-3-hydroxy-prolyl-[acp] (MNXM147833; metacycM:CPD-17750), C66H107N10O21PS*2, charge 0, SMILES [*]N[C@@H](COP(=O)([O-])OCC(C)(C)[C@@H](O)C(=O)NCCC(=O)NCCSC(=O)[C@@H]1[C@@H](O)[C@@H](C)CN1C(=O)[C@@H](NC(=O)[C@@H](NC(=O)[C@@H]1C[C@@H](O)CN1C(=O)[C@@H](NC(=O)C(CCC[NH3+])NC(=O)CCCCCCC/C=C\C/C=C\CCCCC)[C@@H](C)O)[C@@H](O)CC1=CC=C(O)C=C1)[C@@H](C)O)C([*])=O
- echinocandin D (MNXM148233; metacycM:CPD-17739), C52H81N7O13, charge 0, SMILES CCCCC/C=C\C/C=C\CCCCCCCC(=O)N[C@H]1CCCNC(=O)[C@@H]2[C@@H](O)[C@@H](C)CN2C(=O)[C@H]([C@@H](C)O)NC(=O)[C@H]([C@H](O)CC2=CC=C(O)C=C2)NC(=O)[C@@H]2C[C@@H](O)CN2C(=O)[C@H]([C@@H](C)O)NC1=O
- H(+) (MNXM1; mnx:PROTON), H, charge 1, SMILES [H+]
- a soluble [acyl-carrier protein] (MNXM740695; metacycM:ACP), C14H25N3O8PS*2, charge -1, SMILES [*]N[C@@H](COP(=O)([O-])OCC(C)(C)[C@@H](O)C(=O)NCCC(=O)NCCS)C([*])=O
EC numbers: 6.3.2

The same reaction in each source database:
- MetaCyc RXN-16506 (echinocandin synthetase): a lineolate-L-ornithine-L-threonine-trans-hydroxy-L-proline-3-hydroxy-L-homotyrosine-L-threonine-4-methyl-3-hydroxy-prolyl-[acp] => echinocandin D + a soluble [acyl-carrier protein] + H+
